MNXR135954: Phospholipase A1 (phosphatidylglycerol, n-C14:0) (periplasm)

Reaction: Phosphatidylglycerol ditetradecanoyl (MNXM145672) + H2O (WATER) = 2-Acyl-sn-glycero-3-phosphoglycerol tetradecanoyl (MNXM146503) + tetradecanoate (MNXM314)
Not balanced or not checked.
Compounds:
- Phosphatidylglycerol ditetradecanoyl (MNXM145672; seedM:cpd15536)
- H2O (WATER; mnx:WATER), H2O, charge 0, SMILES [H]O[H]
- 2-Acyl-sn-glycero-3-phosphoglycerol tetradecanoyl (MNXM146503; seedM:cpd15344)
- tetradecanoate (MNXM314; chebi:30807), C14H27O2, charge -1, SMILES CCCCCCCCCCCCCC(=O)[O-]
EC numbers: 3.1.1.32 (phospholipase A1)

The same reaction in each source database:
- ModelSEED rxn09138 (Phospholipase A1 (phosphatidylglycerol, n-C14:0) (periplasm); PLIPA1G140pp; Phospholipase A1 (phosphatidylglycerol, n-C14:0)): H2O + Phosphatidylglycerol ditetradecanoyl = H+ + Myristic acid + 2-Acyl-sn-glycero-3-phosphoglycerol tetradecanoyl
